Organism: Streptomyces avermitilis MA-4680
Source: RegPrecise 3
Regulator type: RNA regulatory element
Size: 4 genes in 1 operons
Method: comparative genomics reconstruction; positions are relative to the first gene's start codon

Regulated operons:
Operon ribE-pnuX-ribA1-ribH
  Element: AGCGCACTCCGGGGT... at -279 (score 92)
  ribE (SAV_6902): Riboflavin synthase alpha chain (EC 2.5.1.9)
  pnuX (SAV_6903): Riboflavin transporter PnuX
  ribA1 (SAV_6904): 3,4-dihydroxy-2-butanone 4-phosphate synthase / GTP cyclohydrolase II (EC 3.5.4.25)
  ribH (SAV_6905): 6,7-dimethyl-8-ribityllumazine synthase (EC 2.5.1.9)

Regulon: FMN regulon
Biological process: Riboflavin biosynthesis
Effector: Flavin mononucleotide
Regulator family: RF00050
Regulog: FMN - Streptomycetaceae
